A compound

## Properties
  Formula: C21H21ClN4OS
  Exact mass: 412.1125
  Mol weight: 412.94

The compound described above: Ziprasidone
KEGG compound C07568

## Comment
  Same as: D08687

## Cross-references
  CAS: 146939-27-7
  PubChem: 9771
  ChEBI: 10119
  J-GLOBAL: J553.147K
